neoxanthin biosynthesis (MetaCyc pathway)

2 reactions in ModelSEED biochemistry, ordered through shared intermediates.

1. Violaxanthin <=> trans-neoxanthin
  NSY, rxn26507; EC 5.3.99.9
2. trans-neoxanthin <=> 9'-cis-Neoxanthin
  neoxanthin isomerase, rxn24593; EC 5.2.1.-

Classes: Abscisic Acid Biosynthesis; Sesquiterpenoid Biosynthesis; C40 Carotenoid Biosynthesis; Tetraterpenoid Biosynthesis; Carotenoid Biosynthesis; Plant Hormone Biosynthesis; Hormone Biosynthesis; Terpenoid Biosynthesis; Secondary Metabolite Biosynthesis

Contained in: abscisic acid biosynthesis; superpathway of carotenoid biosynthesis in plants